2-haloacid dehalogenase (configuration-retaining)
Rhea reaction RHEA:12072

Enzyme classification: EC 3.8.1.11, 2-haloacid dehalogenase (configuration-retaining)
Equation: an (S)-2-haloacid + H2O = a (2S)-2-hydroxycarboxylate + a halide anion + H(+)
Left side:
- an (S)-2-haloacid [(S)-2-halocarboxylic acid anion]: CHEBI:137405; formula C2HO2RX, charge -1; SMILES *C(*)C(=O)[O-]
- H2O [water]: CHEBI:15377; formula H2O, charge 0; SMILES O
Right side:
- a (2S)-2-hydroxycarboxylate [(2S)-2-hydroxy monocarboxylic acid anion]: CHEBI:58123; formula C2H2O3R, charge -1; SMILES *[C@H](O)C(=O)[O-]
- a halide anion [halide anion]: CHEBI:16042; formula X, charge -1; SMILES [*-]
- H(+) [hydron]: CHEBI:15378; formula H, charge 1; SMILES [H+]
Reaction SMILES (left to right): *C(*)C(=O)[O-].[H]O[H]>>*[C@H](O)C(=O)[O-].[*-].[H+]
Status: approved, chemically balanced.
Gene Ontology function: GO:0033977 2-haloacid dehalogenase (configuration-retaining) activity
Cross-references: MetaCyc 3.8.1.11-RXN; KEGG R07309
Comment: Published in: Soda, K., Kurihara, T., Liu, J.-Q., Nardi-Dei, V., Park, C., Miyagi, M., Tsunasawa, S. and Esaki, N. Bacterial 2-haloacid dehalogenases: Structures and catalytic properties. Pure Appl. Chem. 68 (1996) 2097–2103.

Literature: PMID:7142958
